Pathway figure: Metabolic reprograming during anchorage-independent growth
Paper: Metabolic Reprogramming of Cancer Cells during Tumor Progression and Metastasis. Kenji Ohshima, et al. Metabolites. 2021 Jan;11(1):28. PMC7824065, Figure 5
Possible Homo sapiens genes, matched automatically to the figure's text: IDH1, IDH2

Caption: Metabolic reprograming during anchorage-independent growth. Metabolic reprograming during anchorage-independent growth include isocitrate dehydrogenases-1 (IDH1)-dependent reductive carboxylation of glutamine, upregulation of pentose phosphate pathway, the enhancement of mitochondrial biogenesis and respiration, and altering sphingolipid diversity. mtROS; mitochondrial reactive oxygen species, GSH; glutathione-SH.
